GOSR2 (Homo sapiens): relations recorded in Comparative Toxicogenomics Database
This database curates links between chemicals and genes. Its gene-to-gene pairs are inferred by rule, often only because both genes are linked to the same chemical, so the cited papers may not show a direct effect.

GOSR2 has its expression controlled by NOG [PMID 27188386].
GOSR2 is affected by Bisphenol B [PMID 34186270]; CGP 52608 [PMID 28238834]; Copper [PMID 20971185, 24690739]; Lactic Acid [PMID 30851411]; N(alpha)-methyl-L-tryptophan [PMID 31054353]; N-methyl-4-phenylpyridinium; Nicotine [PMID 28065790]; Resveratrol [PMID 23557933]; U0126 [PMID 12710931]; acrolein [PMID 32699268, 32845096]; alpha-pinene [PMID 32699268]; aristolochic acid A [PMID 33212167]; bisphenol F [PMID 34186270]; bortezomib [PMID 20977926]; carbamazepine [PMID 25979313]; copper(II) sulfate [PMID 19549813]; cyclosporin A [PMID 20106945, 25562108, 27989131]; disulfiram [PMID 24690739]; dorsomorphin [PMID 27188386]; doxorubicin [PMID 29803840]; ethyl methanesulfonate [PMID 23649840]; flavouring agent [PMID 28065790]; glycerol [PMID 28065790]; hydroquinone [PMID 31256213]; ivermectin [PMID 32959892].
GOSR2 is affected by methyl methanesulfonate [PMID 23649840]; methylmercury chloride [PMID 23179753]; nickel atom [PMID 24768652]; niclosamide [PMID 36318118]; ozone [PMID 32699268, 32845096, 35430440]; potassium chromate [PMID 22714537]; propane-1,2-diol [PMID 28065790]; silicon dioxide [PMID 25351596]; testosterone [PMID 33359661]; tetrachloro-1,4-benzoquinone [PMID 24214992]; trichostatin A [PMID 24935251]; tunicamycin [PMID 22378314]; valproic acid [PMID 23179753, 24383497, 24935251, 25192806, 26272509, 27188386 and 1 more]; volatile organic compound [PMID 32699268]; vorinostat [PMID 27188386].
GOSR2 is in a complex with RORA.